Cops8: innate immunity interactions
Curated in InnateDB. Organism: Mus musculus.

- CUL1 interacts with Cops8 (physical association). affinity chromatography technology, fibroblast, embryonic fibroblast cell line, PMID 11337588